Piperacillin
KEGG drug group DG00526

[Class]
Antibacterial
DG01710  beta-Lactam antibiotic
DG01713  Penicillin skeleton group
DG01480  Penicillin
DG01780  Extended spectrum penicillin

[Members]
D08380  Piperacillin (INN)
D00466  Piperacillin sodium (JP18/USP)  <JP>
D02251  Piperacillin (USP); Piperacillin hydrate (JP18)

[Comment]
ATC code: J01CA12
